Organism: Methanoregula boonei (strain DSM 21154 / JCM 14090 / 6A8)

Sub-pathway: 5,10-methenyl-5,6,7,8-tetrahydromethanopterin from CO(2)
Step 3 of 3: Methenyltetrahydromethanopterin cyclohydrolase, gene mch (Mboo_0680), UniProt A7I637, EC 3.5.4.27
  5,10-methenyl-5,6,7,8-tetrahydromethanopterin + H2O = N(5)-formyl-5,6,7,8-tetrahydromethanopterin + H(+) [RHEA:19053]
  Location: Cytoplasm
  Evidence for the pathway: by sequence model

Sub-pathway: 5,10-methylene-5,6,7,8-tetrahydromethanopterin from 5,10-methenyl-5,6,7,8-tetrahydromethanopterin (coenzyme F420 route)
Step 1 of 1: F420-dependent methylenetetrahydromethanopterin dehydrogenase, gene mtd (Mboo_0530), UniProt A7I5N7, EC 1.5.98.1
  5,10-methylenetetrahydromethanopterin + oxidized coenzyme F420-(gamma-L-Glu)(n) + 2 H(+) = 5,10-methenyl-5,6,7,8-tetrahydromethanopterin + reduced coenzyme F420-(gamma-L-Glu)(n) [RHEA:16721]
  Evidence for the pathway: by sequence model

Pathway: methanogenesis from CO(2) (one-carbon metabolism) in Methanoregula boonei (strain DSM 21154 / JCM 14090 / 6A8).
